Pathway figure: Schematic picture of the ABCA1 transporter participation in angiogenesis through regulation of the vascular endothelial growth factor (VEGFA) pathway in endothelial cells in COPD
Paper: Participation of ABCA1 Transporter in Pathogenesis of Chronic Obstructive Pulmonary Disease. Stanislav Kotlyarov. Int J Mol Sci. 2021 Apr;22(7):3334. PMC8037621, F3
Text mining of the figure suggests these Homo sapiens genes: KDR, ABCA1, MAPK3, MAPK1
